Text mining of the figure suggests these Homo sapiens genes: CGAS, IRF3, ADO, TBK1
Text mining of the figure suggests these Mus musculus genes: Cgas, Irf3, Ado, Tbk1

Caption: Top panel: WT GBS induces type I IFN by a cGAS-dependent pathway following bacterial DNA sensing, synthesis of 2′3′ cGAMP, and activation of the STING/TBK1/IRF3 axis. The c-di-AMP released by GBS is degraded by the CdnP cell wall-anchored ectonucleotidase into AMP, which is further degraded by the second ectonucleotidase NudP into adenosine (Ado).Bottom panel: in the absence of the CdnP ectonucleotidase (GBS ΔcdnP* mutant), c-di-AMP accumulation outside the bacteria activates STING independently of cGAS, and, together with GBS DNA sensing by cGAS, leads to type I IFN over-production.
Paper: Group B Streptococcus degrades cyclic-di-AMP to modulate STING-dependent type I interferon production. Warrison A. Andrade, et al. Cell Host Microbe. ;20(1):49-59. PMC5382021, F6
Pathway figure: Group B Streptococcus degrades cyclic-di-AMP to modulate STING-dependent type I interferon production
